MNXR170585: reaction in the MetaNetX namespace

Reaction: a bacteriochlorophyllide f (MNXM742270) + H2O (WATER) = a 7(1),7(1)-dihydroxybacteriochlorophyllide d (MNXM742272)
Mass and charge balanced.
Compounds:
- a bacteriochlorophyllide f (MNXM742270; chebi:139237), C31H25MgN4O5*2, charge -1, SMILES [*]CC1=C(C=O)C2=[N+]3C1=CC1=C([*])C4=C5C(=C6[C@@H](CCC(=O)[O-])[C@H](C)C7=[N+]6[Mg-2]3(N3C(=C7)C(C)=C(C(C)O)C3=C2)N15)CC4=O
- H2O (WATER; mnx:WATER), H2O, charge 0, SMILES [H]O[H]
- a 7(1),7(1)-dihydroxybacteriochlorophyllide d (MNXM742272; chebi:139242), C31H27MgN4O6*2, charge -1, SMILES [*]CC1=C(C(O)O)C2=[N+]3C1=CC1=C([*])C4=C5C(=C6[C@@H](CCC(=O)[O-])[C@H](C)C7=[N+]6[Mg-2]3(N3C(=C7)C(C)=C(C(C)O)C3=C2)N15)CC4=O

The same reaction in each source database:
- Rhea 55824: a 7(1),7(1)-dihydroxybacteriochlorophyllide d = a bacteriochlorophyllide f + H2O
